One subsystem of OptFlux repository model AraGEM, a genome-scale metabolic model of Arabidopsis thaliana: 1 reaction.

reaction | equation | compartment | EC | gene rule | PMID
TCX5 | L-Glutamate_c [cytosol] ⇌ L-Glutamate_x [peroxisome] | several | - | - | -

Subsystem: Glutamate translocator